Class: enzyme

Ligands:
- MNK1 inhibitor (inhibitor, inhibition; pIC50 6.1; human; PMID 20722422)
- compound 20j [PMID: 38564512] (inhibitor, inhibition; pIC50 8.4; human; PMID 38564512)
- compound 2j [PMID: 41873579] (inhibitor, inhibition; pIC50 7.5; human; PMID 41873579)
- dorsomorphin (inhibitor, inhibition; pIC50 8.0; human; PMID 20932747)
- tinodasertib (inhibitor, inhibition; pIC50 7.2; human; PMID 29683667)
- tomivosertib (inhibitor, inhibition; pIC50 8.6; human; PMID 29526098)

Target: MAPK interacting serine/threonine kinase 1
Family: MKN subfamily
Genes: human MKNK1; mouse Mknk1; rat Mknk1